4'-Oxonebramine
KEGG compound C21258

Properties:
* Formula: C12H24N4O5
* Exact mass: 304.1747
* Mol weight: 304.34

Reactions:
* Neamine + S-Adenosyl-L-methionine + Reduced acceptor <=> 4'-Oxonebramine + L-Methionine + 5'-Deoxyadenosine + Acceptor + H2O (R11275)
* 4'-Oxonebramine + NADPH + H+ <=> Nebramine + NADP+ (R11277, EC 1.1.1.-)

Pathways:
* Neomycin, kanamycin and gentamicin biosynthesis (map00524)
* Biosynthesis of secondary metabolites (map01110)

Cross-references:
* PubChem: 315661357
